Lipid IV(A) biosynthesis in Hahella chejuensis (strain KCTC 2396)

Class: Glycolipid biosynthesis

Sub-pathway: lipid IV(A) from (3R)-3-hydroxytetradecanoyl-[acyl-carrier-protein] and UDP-N-acetyl-alpha-D-glucosamine
Step 2 of 6: UDP-3-O-acyl-N-acetylglucosamine deacetylase, gene lpxC (HCH_05876), UniProt Q2S9Z8, EC 3.5.1.108
  a UDP-3-O-[(3R)-3-hydroxyacyl]-N-acetyl-alpha-D-glucosamine + H2O = a UDP-3-O-[(3R)-3-hydroxyacyl]-alpha-D-glucosamine + acetate [RHEA:67816]
  Cofactors: Zn(2+)
  Function: Catalyzes the hydrolysis of UDP-3-O-myristoyl-N-acetylglucosamine to form UDP-3-O-myristoylglucosamine and acetate, the committed step in lipid A biosynthesis.
  Evidence for the pathway: by sequence model
Step 4 of 6: UDP-2,3-diacylglucosamine hydrolase, gene lpxH (HCH_02151), UniProt Q2SK43, EC 3.6.1.54
  UDP-2-N,3-O-bis[(3R)-3-hydroxytetradecanoyl]-alpha-D-glucosamine + H2O = 2-N,3-O-bis[(3R)-3-hydroxytetradecanoyl]-alpha-D-glucosaminyl 1-phosphate + UMP + 2 H(+) [RHEA:25213]
  Cofactors: Mn(2+)
  Location: Cell inner membrane; Peripheral membrane protein; Cytoplasmic side
  Function: Hydrolyzes the pyrophosphate bond of UDP-2,3-diacylglucosamine to yield 2,3-diacylglucosamine 1-phosphate (lipid X) and UMP by catalyzing the attack of water at the alpha-P atom. Involved in the biosynthesis of lipid A, a phosphorylated glycolipid that anchors the lipopolysaccharide to the outer membrane of the cell.
  Evidence for the pathway: by sequence model
Step 6 of 6: Tetraacyldisaccharide 4'-kinase, gene lpxK (HCH_02704), UniProt Q2SIN4, EC 2.7.1.130
  a lipid A disaccharide + ATP = a lipid IVA + ADP + H(+) [RHEA:67840]
  Function: Transfers the gamma-phosphate of ATP to the 4'-position of a tetraacyldisaccharide 1-phosphate intermediate (termed DS-1-P) to form tetraacyldisaccharide 1,4'-bis-phosphate (lipid IVA).
  Evidence for the pathway: by sequence model
